Possible Homo sapiens genes, matched automatically to the figure's text: CRK, FRS2, GRB2, BDNF, SHE, GAB1, BAD, GSKIP, RHOD, TRAF6, BAX, CDC42, RAC1

Caption: Neurotrophin signalling pathway KEGG plot of pathways associated with DNT
Paper: Single-Cell Transcriptome Reveals the Heterogeneity of T Cells in Mice with Systemic Lupus Erythematosus and Neuronal Inflammation. Zhijie Shi, et al. J Inflamm Res. 2024;17(NA). PMC11675326, F21
Pathway figure: Single-Cell Transcriptome Reveals the Heterogeneity of T Cells in Mice with Systemic Lupus Erythematosus and Neuronal Inflammation
